MIBiG BGC0002656: oryzanaphthopyran A, oryzanaphthopyran B, oryzanaphthopyran C, oryzanthrone A and 3 more

Organism: Streptacidiphilus oryzae TH49 (NCBI taxon 1449353)
Biosynthetic class: PKS
Locus: NZ_JQMQ01000004.1, positions 13833-46675
Annotation: completeness unknown, quality questionable.

Compounds
- oryzanaphthopyran A: C19H13Cl2NO7, 437.0069 Da; SMILES C1CC(=O)C(=C1O)NC(=O)C2=CC3=C(C(=O)C4=C(C=CC(=C4[C@@]3(CO2)O)Cl)O)Cl; structure evidence: Mass spectrometry [doi:10.1002/ange.202202286]; database ids npatlas:NPA033394
- oryzanaphthopyran B: C19H14ClNO7, 403.0459 Da; SMILES C1CC(=O)C(=C1O)NC(=O)C2=CC3=C(C(=O)C4=C([C@@]3(CO2)O)C=CC=C4O)Cl; structure evidence: Mass spectrometry [doi:10.1002/ange.202202286]; database ids npatlas:NPA033396
- oryzanaphthopyran C: C19H15NO7, 369.0848 Da; SMILES C1CC(=O)C(=C1O)NC(=O)C2=CC3=CC(=O)C4=C([C@@]3(CO2)O)C=CC=C4O; structure evidence: Mass spectrometry [doi:10.1002/ange.202202286]; database ids npatlas:NPA033398
- oryzanthrone A: C17H14O6, 314.0790 Da; SMILES CC1=C2C(=CC(=C1C(=O)O)O)[C@](C3=C(C2=O)C(=CC=C3)O)(C)O; structure evidence: Mass spectrometry [doi:10.1002/ange.202202286]; database ids npatlas:NPA033399
- oryzanthrone B: C16H14O4, 270.0892 Da; SMILES CC1=CC(=CC2=C1C(=O)C3=C([C@@]2(C)O)C=CC=C3O)O; structure evidence: Mass spectrometry [doi:10.1002/ange.202202286]; database ids npatlas:NPA033401
- chlororyzanthrone A: C15H11ClO4, 290.0345 Da; SMILES O=C1C2=C(O)C=CC=C2[C@@H](O)C3=C1C(C)=CC(O)=C3Cl; structure evidence: Mass spectrometry [doi:10.1002/ange.202202286]
- chlororyzanthrone B: C16H13ClO3, 288.0553 Da; SMILES O=C1C2=C(O)C=CC=C2[C@@H](C)C3=C1C(C)=CC(O)=C3Cl; structure evidence: Mass spectrometry [doi:10.1002/ange.202202286]

Genes, in cluster order
- gcvP (BS73_RS00215): aminomethyl-transferring glycine dehydrogenase
- BS73_RS00220 (WP_037568377.1): DUF5999 family protein
- BS73_RS00225 (WP_037568379.1): hypothetical protein
- BS73_RS00230 (WP_037568381.1): glutamate--cysteine ligase
- BS73_RS00235 (WP_235215214.1): CPBP family intramembrane metalloprotease. predicted role: biosynthetic, additional; domains Abi; EC 3.4.-.-
- BS73_RS00240 (WP_037568383.1): hypothetical protein
- BS73_RS00245 (WP_037568385.1): PhzF family phenazine biosynthesis protein
- BS73_RS35685 (WP_235215286.1): PadR family transcriptional regulator
- BS73_RS00255 (WP_235215215.1): hypothetical protein
- BS73_RS40225 (WP_063836873.1): Clp protease N-terminal domain-containing protein
- BS73_RS00265 (WP_037568386.1): hypothetical protein
- BS73_RS00270 (WP_051938933.1): PP2C family protein-serine/threonine phosphatase. predicted role: other; EC 3.1.3.16
- BS73_RS38570 (WP_152617457.1): hypothetical protein
- BS73_RS00280 (WP_235215216.1): ABC transporter substrate-binding protein. predicted role: transport
- BS73_RS00285 (WP_037568388.1): ABC transporter permease. predicted role: transport
- BS73_RS00290 (WP_051938935.1): ABC transporter permease. predicted role: transport
- BS73_RS00295 (WP_084703658.1): ABC transporter ATP-binding protein. predicted role: transport
- BS73_RS00300 (WP_037568390.1): ATP-binding cassette domain-containing protein. predicted role: transport
- BS73_RS00305 (WP_037568392.1): GlsB/YeaQ/YmgE family stress response membrane protein
- BS73_RS00310 (WP_037568394.1): hypothetical protein
- BS73_RS00315 (WP_152617459.1): CAP domain-containing protein
- BS73_RS00320 (WP_051938937.1): amino acid ABC transporter substrate-binding protein. predicted role: transport
- BS73_RS00325 (WP_037568398.1): branched-chain amino acid ABC transporter permease
- BS73_RS00330 (WP_037568400.1): branched-chain amino acid ABC transporter permease
- BS73_RS00335 (WP_051938939.1): ABC transporter ATP-binding protein. predicted role: transport
- BS73_RS00340 (WP_037568401.1): ABC transporter ATP-binding protein. predicted role: transport
- BS73_RS00345 (WP_084703660.1): LacI family DNA-binding transcriptional regulator. predicted role: regulatory
- BS73_RS00350 (WP_235215217.1): Xaa-Pro peptidase family protein. predicted role: biosynthetic, additional
- BS73_RS00355 (WP_063836874.1): NAD(P)-dependent oxidoreductase. predicted role: biosynthetic, additional; domains 2-Hacid_dh_C; EC 1.1.-.-

References: PMID 35384223, doi:10.1002/ange.202202286